Relations of Homo sapiens MIR7150 in Comparative Toxicogenomics Database, through Pathway Commons

MIR7150 is affected by toluene [PMID 28245982].